MNXR205397: reaction in the MetaNetX namespace

Reaction: (S)-carnitine (MNXM1105736) [side 1] + (9E)-octadec-9-enoylcarnitine (MNXM8576) [side 2] = (S)-carnitine (MNXM1105736) [side 2] + (9E)-octadec-9-enoylcarnitine (MNXM8576) [side 1]
Mass and charge balanced. Transport between compartments.
Compounds:
- (S)-carnitine (MNXM1105736; chebi:11060), C7H15NO3, charge 0, SMILES C[N+](C)(C)C[C@@H](O)CC(=O)[O-]
- (9E)-octadec-9-enoylcarnitine (MNXM8576; chebi:86038), C25H47NO4, charge 0, SMILES CCCCCCCC/C=C/CCCCCCCC(=O)OC(CC(=O)[O-])C[N+](C)(C)C

The same reaction in each source database:
- VMH HMR_2667: L-Carnitine [mitochondrion] + Elaidic carnitine [cytosol] => L-Carnitine [cytosol] + Elaidic carnitine [mitochondrion]
- VMH HMR_2829: L-Carnitine [endoplasmic reticulum] + Elaidic carnitine [cytosol] => L-Carnitine [cytosol] + Elaidic carnitine [endoplasmic reticulum]
